Ligand: Androstenedione
Organism: Homo sapiens

Receptors in cell-cell communication lists:
- AR (Androgen receptor): listed by MEBOCOST, MetaLinksDB; metabolite nuclear receptor; metabolite activation; metabolite binding; score 718; PMID 16524719, 28457967, 12647261, 20534728, 24861263, 23856005, 18645714, 23258647
- ABCG2 (Broad substrate specificity ATP-binding cassette transporter ABCG2): listed by MetaLinksDB; metabolite inhibition; score 700
- ESR1 (Estrogen receptor): listed by MetaLinksDB; metabolite binding; score 370
- ESR2 (Estrogen receptor beta): listed by MetaLinksDB; metabolite binding; score 352
- ESRRA (Steroid hormone receptor ERR1): listed by MetaLinksDB; metabolite binding; score 284
- ESRRB (Steroid hormone receptor ERR2): listed by MetaLinksDB; metabolite binding; score 284
- ESRRG (Estrogen-related receptor gamma): listed by MetaLinksDB; metabolite binding; score 284
- NR0B1 (Nuclear receptor subfamily 0 group B member 1): listed by MetaLinksDB; metabolite binding; score 284
- NR0B2 (Nuclear receptor subfamily 0 group B member 2): listed by MetaLinksDB; metabolite binding; score 284
- NR1H2 (Oxysterols receptor LXR-beta): listed by MetaLinksDB; metabolite binding; score 360
- NR1H3 (Oxysterols receptor LXR-alpha): listed by MetaLinksDB; metabolite binding; score 360
- NR1H4 (Bile acid receptor): listed by MetaLinksDB; metabolite binding; score 284
- NR1I2 (Nuclear receptor subfamily 1 group I member 2): listed by MetaLinksDB; metabolite binding; score 284
- NR1I3 (Nuclear receptor subfamily 1 group I member 3): listed by MetaLinksDB; metabolite binding; score 284
- NR2C1 (Nuclear receptor subfamily 2 group C member 1): listed by MetaLinksDB; metabolite binding; score 284
- NR2C2 (Nuclear receptor subfamily 2 group C member 2): listed by MetaLinksDB; metabolite binding; score 284
- NR2E1 (Nuclear receptor subfamily 2 group E member 1): listed by MetaLinksDB; metabolite binding; score 284
- NR2F1 (COUP transcription factor 1): listed by MetaLinksDB; metabolite binding; score 284
- NR2F2 (COUP transcription factor 2): listed by MetaLinksDB; metabolite binding; score 284
- NR2F6 (Nuclear receptor subfamily 2 group F member 6): listed by MetaLinksDB; metabolite binding; score 284
- NR3C1 (Glucocorticoid receptor): listed by MetaLinksDB; metabolite binding; score 284
- NR3C2 (Mineralocorticoid receptor): listed by MetaLinksDB; metabolite binding; score 342
- NR6A1 (Nuclear receptor subfamily 6 group A member 1): listed by MetaLinksDB; metabolite binding; score 284
- PGR (Progesterone receptor): listed by MetaLinksDB; metabolite binding; score 355
- PPARD (Peroxisome proliferator-activated receptor delta): listed by MetaLinksDB; metabolite binding; score 284
- PPARG (Peroxisome proliferator-activated receptor gamma): listed by MetaLinksDB; metabolite binding; score 284
- RARA (Retinoic acid receptor alpha): listed by MetaLinksDB; metabolite binding; score 284
- RARB (Retinoic acid receptor beta): listed by MetaLinksDB; metabolite binding; score 284
- RARG (Retinoic acid receptor gamma): listed by MetaLinksDB; metabolite binding; score 284
- RXRA (Retinoic acid receptor RXR-alpha): listed by MetaLinksDB; metabolite binding; score 284
- RXRB (Retinoic acid receptor RXR-beta): listed by MetaLinksDB; metabolite binding; score 284
- RXRG (Retinoic acid receptor RXR-gamma): listed by MetaLinksDB; metabolite binding; score 284
- THRA (Thyroid hormone receptor alpha): listed by MetaLinksDB; metabolite binding; score 284
- THRB (Thyroid hormone receptor beta): listed by MetaLinksDB; metabolite binding; score 284
- VDR (Vitamin D3 receptor): listed by MetaLinksDB; metabolite binding; score 284